NCBP1
Type: protein
Organism: Homo sapiens
Identifier: Q09161
Protein name: Nuclear cap-binding protein subunit 1

Targets:
NCBP1 up-regulates mRNA_nuclear_export (phenotype) (indirect). PMID 26382858
NCBP1 up-regulates the activity of IRF8 by binding. PMID 11483597
NCBP1 is a component of Cap-binding complex (complex). PMID 26382858
NCBP1 up-regulates the activity of messenger RNA (small molecule) by relocalization. PMID 26382858